MNXR162347: Metabolism (Formation/Degradation) of ProLeuArg

Reaction: L-leucine + L-proline + L-arginine = Prolyl-Leucyl-Arginine + 2 H2O
Mass and charge balanced.
Compounds:
- L-leucine (MNXM1106761; chebi:57427), C6H13NO2, charge 0, SMILES CC(C)C[C@H]([NH3+])C(=O)[O-]
- L-proline (MNXM114; chebi:60039), C5H9NO2, charge 0, SMILES O=C([O-])[C@@H]1CCC[NH2+]1
- L-arginine (MNXM739527; chebi:32682), C6H15N4O2, charge 1, SMILES NC(=[NH2+])NCCC[C@H]([NH3+])C(=O)[O-]
- Prolyl-Leucyl-Arginine (MNXM744858; biggM:proleuarg), C17H33N6O4, charge 1, SMILES CC(C)C[C@H](NC(=O)C1CCCN1)C(=O)N[C@H](CCCNC(N)=[NH2+])C(=O)O
- H2O (WATER; mnx:WATER), H2O, charge 0, SMILES [H]O[H]

The same reaction in each source database:
- BiGG PROLEUARGr (Metabolism (Formation/Degradation) of ProLeuArg): L-Arginine + L-Leucine + L-Proline = 2 H2O H2O + Prolyl-Leucyl-Arginine
